NPPA activation of NPR1 receptor regulating vascular permeability (Human)
Organism: Homo sapiens
Type: Gene Ontology causal activity model
Gene products: NPPA, NPR1, PRKAA1, PRKG1

Activities:
1. neuropeptide hormone activity, enabled by NPPA [mutant phenotype: PMID 19646991]
   input: NPR1 [PMID 39543315]
   occurs in: extracellular region [GO_REF:0000033]
   part of: neuropeptide signaling pathway [PMID 19646991]
   directly positively regulates (+) step 2 (NPR1 guanylate cyclase activity) [mutant phenotype: PMID 19646991]
2. guanylate cyclase activity, enabled by NPR1 [direct assay: PMID 1672777]
   GTP(4-) => 3',5'-cyclic GMP(1-) [PMID 1672777]
   occurs in: plasma membrane [GO_REF:0000033]
   part of: receptor guanylyl cyclase signaling pathway (part of regulation of vascular permeability) [PMID 14737067]
3. cGMP-dependent protein kinase activity, enabled by PRKG1 [direct assay: PMID 21402151]
   occurs in: cytoplasm [PMID 21402151]
   part of: regulation of vascular permeability [PMID 36016499]
   small-molecule activator (+): 3',5'-cyclic GMP(1-)
   directly positively regulates (+) step 4 (PRKAA1 AMP-activated protein kinase activity) [direct assay: PMID 21402151]
4. AMP-activated protein kinase activity, enabled by PRKAA1 [direct assay: PMID 18439900]
   occurs in: cytoplasm [PMID 18381428]
   part of: regulation of vascular permeability [PMID 36016499]